ureide biosynthesis

Organisms with evidence: Homo sapiens, Escherichia coli str. K-12 substr. MG1655, Glycine max, Arabidopsis thaliana, Rattus norvegicus, Mus musculus, Klebsiella michiganensis M5al, Klebsiella pneumoniae subsp. pneumoniae MGH 78578
Source: MetaCyc
The source copy stores no step order; order and directions below are inferred from shared metabolites.

Reaction steps:
1. IMP + H2O + NAD+ <=> XMP + NADH + H+ (EC 1.1.1.205; IMP-DEHYDROG-RXN)
   enzyme: inosine-5'-monophosphate dehydrogenase [Homo sapiens], encoded by IMPDH1 (P20839); inhibited by mizoribine 5'-monophosphate (competitive)
   enzyme: inosine-5'-monophosphate dehydrogenase, gene not recorded
   enzyme: inosine 5'-monophosphate dehydrogenase [Escherichia coli], encoded by guaB (b2508); activated by K+, Cs+, ammonium, Rb+; inhibited by ATP, GMP (competitive), ribavirin-5'-monophosphate, ppGpp (competitive), 3-deaza-GMP, XMP (competitive); located in cytosol
   enzyme: IMP dehydrogenase, gene not recorded (protein IMP dehydrogenase monomer)
   enzyme: inosine-5'-monophosphate dehydrogenase [Homo sapiens], encoded by IMPDH2 (P12268)
   enzyme: inosine 5'-monophosphate dehydrogenase [Glycine max], encoded by IMPDH
2. XMP + H2O => xanthosine + phosphate (EC 3.1.3.5; XMPXAN-RXN)
   enzyme: XMP phosphohydrolase [Homo sapiens], encoded by NT5E (P21589)
   enzyme: XMP 5'-nucleotidase [Homo sapiens], encoded by NT5C2 (P49902)
3. xanthosine + phosphate <=> xanthine + α-D-ribose-1-phosphate (EC 2.4.2.1; XANTHOSINEPHOSPHORY-RXN)
   enzyme: xanthosine phosphorylase [Escherichia coli], encoded by xapA (b2407), ppnP (b0391); located in cytosol
   enzyme: xanthosine phosphorylase [Homo sapiens], encoded by PNP (P00491)
   enzyme: purine nucleoside phosphorylase, gene not recorded (protein purine nucloside phosphorylase)
4. xanthine + NAD+ + H2O <=> urate + NADH + H+ (EC 1.17.1.4; RXN0-901)
   enzyme: xanthine dehydrogenase [Arabidopsis thaliana], encoded by XDH1 (At4g34890); inhibited by potassium cyanide, allopurinol, p-hydroxymercuribenzoate
   enzyme: xanthine dehydrogenase [Homo sapiens], encoded by XDH (P47989), XDH
   enzyme: xanthine:NAD+ oxidoreductase, gene not recorded (protein xanthine dehydrogenase subunit); cofactors: Se0, FAD, MoO2-molybdopterin cofactor, Fe3+
   enzyme: xanthine dehydrogenase [Rattus norvegicus], encoded by Xdh (P22985); cofactors: a [2Fe-2S] iron-sulfur cluster, MoO2-molybdopterin cofactor, FAD
   enzyme: xanthine dehydrogenase, gene not recorded; cofactors: FMN, Mo2+
   enzyme: xanthine dehydrogenase [Mus musculus], encoded by Xdh (Q00519)
   enzyme: xanthine dehydrogenase, gene not recorded (protein xanthine dehydrogenase α subunit + xanthine dehydrogenase β subunit + xanthine dehydrogenase γ subunit); cofactors: Se0, FAD, an iron-sulfur cluster, MoO2-molybdopterin cofactor; inhibited by hydrogen cyanide
   enzyme: xanthine dehydrogenase, gene not recorded
   enzyme: xanthine:NAD+ oxidoreductase [Escherichia coli], encoded by xdhA (b2866) + xdhB (b2867) + xdhC (b2868); cofactors: cytidylyl molybdenum cofactor
5. urate + oxygen + H2O => (S)-5-hydroxyisourate + hydrogen peroxide (EC 1.7.3.3; URATE-OXIDASE-RXN)
   enzyme: urate hydroxylase [Glycine max], encoded by UOX (P04670); cofactors: Cu2+; inhibited by xanthine (competitive)
6. (S)-5-hydroxyisourate + H2O => (S)-2-oxo-4-hydroxy-4-carboxy-5-ureidoimidazoline + H+ (EC 3.5.2.17; 3.5.2.17-RXN)
   enzyme: hydroxyisourate hydrolase [Klebsiella oxytoca], encoded by hpxT (B5B0J9)
   enzyme: 5-hydroxyisourate hydrolase [Escherichia coli], encoded by hiuH (b1970); located in periplasm (sensu Gram-negative Bacteria)
   enzyme: hydroxyisourate hydrolase [Glycine max], encoded by HIUHase (Q8S3J3); located in peroxisomal lumen
   enzyme: hydroxyisourate hydrolase [Arabidopsis thaliana], encoded by AT5G58220 (At5g58220)
7. H+ + (S)-2-oxo-4-hydroxy-4-carboxy-5-ureidoimidazoline => (S)-(+)-allantoin + CO2 (EC 4.1.1.97; RXN-6201)
   enzyme: 5-hydroxy-2-oxo-4-ureido-2,5-dihydro-1H imidazole-5-carboxylate decarboxylase [Klebsiella pneumoniae], encoded by hpxQ (B6D1N6); inhibited by allopurinol (competitive)
   enzyme: OHCU decarboxylase [Arabidopsis thaliana], encoded by AT5G58220 (At5g58220)

Genes (21): IMPDH1, guaB, IMPDH2, IMPDH, NT5E, NT5C2, xapA, PNP, ppnP, XDH1, XDH, Xdh, xdhA, xdhB, xdhC, UOX, hpxT, hiuH, HIUHase, AT5G58220, hpxQ

Identifier: URSIN-PWY
Synonyms: ureide biogenesis
Pathway class: Amide, Amidine, Amine, and Polyamine Biosynthesis
Sub-pathways: urate conversion to allantoin I; inosine 5'-phosphate degradation
Linked pathways: IMP -> inosine-5'-phosphate biosynthesis II
Expected taxonomic range: Fabaceae
Key reactions: urate hydroxylase
